MNXR201031: reaction in the MetaNetX namespace

Reaction: NADH (MNXM10) + (S)-cystathionine ketimine (MNXM1129640) + 2 H(+) (MNXM1) = (3R,5S)-2,3,5,6,7-pentahydro-1,4-thiazepine-3,5-dicarboxylate (MNXM1129641) + NAD(+) (MNXM8)
Mass and charge balanced.

The same reaction in each source database:
- Rhea 68032: (S)-cystathionine ketimine + NADH + 2 H(+) = (3R,5S)-2,3,5,6,7-pentahydro-1,4-thiazepine-3,5-dicarboxylate + NAD(+)
